# KLRG1
Organism: Homo sapiens
Protein name: Killer cell lectin-like receptor subfamily G member 1

Receptors in cell-cell communication lists:
1. CDH1 (Cadherin-1): listed by ConnectomeDB2025; most lists have ligand and receptor the other way round; inferred from the human pair; PMID 16461340, 19855082
2. CDH2 (Cadherin-2): listed by ConnectomeDB2025; inferred from the human pair; PMID 16461340, 19855082
3. CDH4 (Cadherin-4): listed by ConnectomeDB2025; inferred from the human pair; PMID 16461340